Organism: Bacillus thuringiensis (strain Al Hakam)

Sub-pathway: sulfite from sulfate
Member: Adenosine 5'-phosphosulfate reductase, gene cysH (BALH_1276), UniProt A0RBN2, EC 1.8.4.10
  [thioredoxin]-disulfide + sulfite + AMP + 2 H(+) = adenosine 5'-phosphosulfate + [thioredoxin]-dithiol [RHEA:21976]
  Cofactors: [4Fe-4S] cluster
  Location: Cytoplasm
  Function: Catalyzes the formation of sulfite from adenosine 5'-phosphosulfate (APS) using thioredoxin as an electron donor.
  Evidence for the pathway: by sequence model
Step 1 of 3: Sulfate adenylyltransferase, gene sat (BALH_1277), UniProt A0RBN3, EC 2.7.7.4
  sulfate + ATP + H(+) = adenosine 5'-phosphosulfate + diphosphate [RHEA:18133]
  Evidence for the pathway: by sequence model

Pathway: hydrogen sulfide biosynthesis (sulfur metabolism) in Bacillus thuringiensis (strain Al Hakam).
